Ortholog: FeGP cofactor biosynthesis thioester-forming
KEGG ortholog K28011
Symbol: hcgF
